# Sesquiterpenoid and triterpenoid biosynthesis
KEGG reference pathway map00909
Class: Metabolism > Metabolism of terpenoids and polyketides

Sesquiterpenoids (C15 terpenoids) are a group of terpenoids consisting of three isoprene units. They are derive from farnesyl diphosphate (FPP) and can be cyclized to produce various skeletal structures. Sesquiterpenoid biosynthesis begins with the loss of diphosphate from FPP under the action of sesquiterpene synthesis enzymes, generating an allylic cation that is highly susceptible to intramolecular attacks. Cyclization of the farnesyl cation may take place onto either of the remaining double bonds with the result that 6-, 10-, or 11-membered rings may be formed. Many sesquiterpenoids have been isolated from plants, fungi, marine organisms, and Streptomyces species. This map shows a few examples of acyclic and cyclic sesquiterpenoids.

Reactions
  trans,trans-Farnesyl diphosphate => Presqualene diphosphate. Reaction R00702: 2 trans,trans-Farnesyl diphosphate <=> Diphosphate + Presqualene diphosphate [EC 2.5.1.103, 2.5.1.21, 2.5.1.96]. Catalysed by farnesyl-diphosphate farnesyltransferase (FDFT1, K00801). Genes: human FDFT1; budding yeast ERG9; Arabidopsis SQS1, SQS2.
  Presqualene diphosphate => Squalene. Reaction R02872: Presqualene diphosphate + NADPH + H+ <=> Diphosphate + Squalene + NADP+ [EC 1.3.1.96, 2.5.1.21]. Catalysed by farnesyl-diphosphate farnesyltransferase (FDFT1, K00801). Genes: human FDFT1; budding yeast ERG9; Arabidopsis SQS1, SQS2.
  Squalene => (S)-2,3-Epoxysqualene. Reaction R02874: Squalene + Oxygen + [Reduced NADPH---hemoprotein reductase] <=> (S)-2,3-Epoxysqualene + [Oxidized NADPH---hemoprotein reductase] + H2O [EC 1.14.14.17]. Catalysed by squalene monooxygenase (SQLE, ERG1, K00511). Genes: human SQLE; budding yeast ERG1; Arabidopsis XF1, SQE2, SQE3, SQP2, SQP1, SQE6.
  Reaction R06466: (S)-2,3-Epoxysqualene <=> Lupeol [EC 5.4.99.41]. Catalysed by lupeol synthase 2 (LUP2, K15815); lupeol synthase 1 (LUP1, K15816); lupeol synthase (LUS, K20659). Genes: Arabidopsis LUP2, LUP1.
  Reaction R06469: (S)-2,3-Epoxysqualene <=> beta-Amyrin [EC 5.4.99.39]. Catalysed by beta-amyrin synthase (LUP4, K15813); lupeol synthase 2 (LUP2, K15815); alpha/beta-amyrin synthase (PSM, K20658); delta/alpha/beta-amyrin synthase (TTS2, K21928). Genes: Arabidopsis BAS, LUP2.
  beta-Amyrin => 24-Hydroxy-beta-amyrin. Reaction R09604: beta-Amyrin + [Reduced NADPH---hemoprotein reductase] + Oxygen <=> 24-Hydroxy-beta-amyrin + [Oxidized NADPH---hemoprotein reductase] + H2O [EC 1.14.14.134]. Catalysed by beta-amyrin 24-hydroxylase (CYP93E1, K15814).
  Reaction R06471: (S)-2,3-Epoxysqualene <=> alpha-Amyrin [EC 5.4.99.40]. Catalysed by lupeol synthase 2 (LUP2, K15815); alpha/beta-amyrin synthase (PSM, K20658); delta/alpha/beta-amyrin synthase (TTS2, K21928). Genes: Arabidopsis LUP2.
  Reaction R09476: (S)-2,3-Epoxysqualene <=> Taraxerol [EC 5.4.99.35]. Catalysed by taraxerol synthase (M2, K15819).
  Reaction R09688: (S)-2,3-Epoxysqualene <=> Cucurbitadienol [EC 5.4.99.33]. Catalysed by cucurbitadienol synthase (CPQ, K15812).
  Reaction R09689: (S)-2,3-Epoxysqualene <=> Protostadienol [EC 5.4.99.32]. Catalysed by protostadienol synthase (PDSA, HELA, K15811).
  (S)-2,3-Epoxysqualene => Arabidiol. Reaction R09700: Arabidiol <=> (S)-2,3-Epoxysqualene + H2O [EC 4.2.1.124]. Catalysed by arabidiol synthase (PEN1, K15823). Genes: Arabidopsis PEN1.
  (S)-2,3-Epoxysqualene => Dammarenediol-II. Reaction R09701: Dammarenediol-II <=> (S)-2,3-Epoxysqualene + H2O [EC 4.2.1.125]. Catalysed by dammarenediol II synthase (DDS, K15817).
  Reaction R09709: (S)-2,3-Epoxysqualene <=> Thalianol [EC 5.4.99.31]. Catalysed by thalianol synthase (THAS1, K15821). Genes: Arabidopsis THAS1.
  Reaction R09710: (S)-2,3-Epoxysqualene <=> Germanicol [EC 5.4.99.34]. Catalysed by germanicol synthase (M1, K15818).
  Reaction R09711: (S)-2,3-Epoxysqualene <=> Isomultiflorenol [EC 5.4.99.36]. Catalysed by isomultiflorenol synthase (IMS1, K15820).
  Reaction R09713: (S)-2,3-Epoxysqualene <=> Camelliol C [EC 5.4.99.38]. Catalysed by camelliol C synthase (CAMS1, LUP3, K15822). Genes: Arabidopsis CAMS1.
  (S)-2,3-Epoxysqualene => Lupan-3beta,20-diol. Reaction R09743: Lupan-3beta,20-diol <=> (S)-2,3-Epoxysqualene + H2O [EC 4.2.1.128]. Catalysed by lupeol synthase 1 (LUP1, K15816). Genes: Arabidopsis LUP1.
  Reaction R09907: (S)-2,3-Epoxysqualene <=> Parkeol [EC 5.4.99.47]. Catalysed by parkeol synthase (OSC2, K19010).
  Reaction R09908: (S)-2,3-Epoxysqualene <=> Achilleol B [EC 5.4.99.48]. Catalysed by achilleol B synthase (OSC6, K19011).
  Reaction R09912: (S)-2,3-Epoxysqualene <=> alpha-seco-Amyrin [EC 5.4.99.52]. Catalysed by seco-amyrin synthase (PEN6, K16204). Genes: Arabidopsis AT1G78500.
  Reaction R09913: (S)-2,3-Epoxysqualene <=> Marneral [EC 5.4.99.53]. Catalysed by marneral synthase (MRN1, K16207). Genes: Arabidopsis MRN1.
  Reaction R09914: (S)-2,3-Epoxysqualene <=> beta-seco-Amyrin [EC 5.4.99.54]. Catalysed by seco-amyrin synthase (PEN6, K16204). Genes: Arabidopsis AT1G78500.
  Reaction R09916: (S)-2,3-Epoxysqualene <=> Tirucalla-7,24-dien-3beta-ol [EC 5.4.99.56]. Catalysed by tirucalladienol synthase (PEN3, K16205). Genes: Arabidopsis PEN3.
  Reaction R09917: (S)-2,3-Epoxysqualene <=> Baruol [EC 5.4.99.57]. Catalysed by baruol synthase (BARS1, K16206). Genes: Arabidopsis BARS1.
  Squalene => Tetrahymanol. Reaction R02875: Squalene + H2O <=> Tetrahymanol [EC 4.2.1.123]. Catalysed by tetrahymanol synthase (THC1, K26054).
  Reaction R07322: Squalene <=> Diploptene [EC 5.4.99.17]. Catalysed by squalene-hopene/tetraprenyl-beta-curcumene cyclase (shc, K06045).
  Squalene => Diplopterol. Reaction R07323: Squalene + H2O <=> Diplopterol [EC 4.2.1.129]. Catalysed by squalene-hopene/tetraprenyl-beta-curcumene cyclase (shc, K06045).
  Reaction R09712: Squalene <=> Dammara-20,24-diene [EC 5.4.99.37]. Catalysed by dammaradiene synthase (DCD, K15810).
  trans,trans-Farnesyl diphosphate => Pentalenene. Reaction R02305: trans,trans-Farnesyl diphosphate <=> Pentalenene + Diphosphate [EC 4.2.3.7]. Catalysed by pentalenene synthase (ptlA, K12250).
  Pentalenene => Pentalen-13-al. Reaction R09814: Pentalenene + 4 Reduced ferredoxin + 4 H+ + 2 Oxygen <=> Pentalen-13-al + 4 Oxidized ferredoxin + 3 H2O [EC 1.14.15.32]. Catalysed by pentalenene oxygenase (ptlI, CYP183A, K15907).
  trans,trans-Farnesyl diphosphate => Trichodiene. Reaction R02306: trans,trans-Farnesyl diphosphate <=> Trichodiene + Diphosphate [EC 4.2.3.6]. Catalysed by trichodiene synthase (TRI5, K12249).
  Reaction R03740: Trichodiene <=> Nivalenol.
  trans,trans-Farnesyl diphosphate => Aristolochene. Reaction R02307: trans,trans-Farnesyl diphosphate <=> Aristolochene + Diphosphate [EC 4.2.3.9]. Catalysed by aristolochene synthase (ARI1, K14180).
  Reaction R03798: Aristolochene <=> PR-toxin.
  trans,trans-Farnesyl diphosphate => delta-Cadinene. Reaction R02311: trans,trans-Farnesyl diphosphate <=> delta-Cadinene + Diphosphate [EC 4.2.3.13]. Catalysed by (+)-delta-cadinene synthase (CDN1, K14183); alpha-copaene/(+)-delta-cadinene synthase (TPS1, K22065).
  delta-Cadinene => Gossypol. Reaction R08371: 2 delta-Cadinene <=> Gossypol.
  trans,trans-Farnesyl diphosphate => Vetispiradiene. Reaction R06523: trans,trans-Farnesyl diphosphate <=> Vetispiradiene + Diphosphate [EC 4.2.3.21]. Catalysed by vetispiradiene synthase (HVS, K14182).
  Vetispiradiene => Solavetivol. Reaction R09576: Vetispiradiene + [Reduced NADPH---hemoprotein reductase] + Oxygen <=> Solavetivol + [Oxidized NADPH---hemoprotein reductase] + H2O [EC 1.14.14.151, 1.14.13.121]. Catalysed by premnaspirodiene oxygenase (CYP71D55, K15472).
  Solavetivol => Solavetivone. Reaction R09577: Solavetivol + [Reduced NADPH---hemoprotein reductase] + Oxygen <=> Solavetivone + [Oxidized NADPH---hemoprotein reductase] + 2 H2O [EC 1.14.14.151, 1.14.13.121]. Catalysed by premnaspirodiene oxygenase (CYP71D55, K15472).
  trans,trans-Farnesyl diphosphate => Amorpha-4,11-diene. Reaction R07630: trans,trans-Farnesyl diphosphate <=> Amorpha-4,11-diene + Diphosphate [EC 4.2.3.24]. Catalysed by amorpha-4,11-diene synthase (AMS1, K14178).
  trans,trans-Farnesyl diphosphate => (1E,4S,5E,7R)-Germacra-1(10),5-dien-11-ol. Reaction R07647: trans,trans-Farnesyl diphosphate + H2O <=> (1E,4S,5E,7R)-Germacra-1(10),5-dien-11-ol + Diphosphate [EC 4.2.3.22]. Catalysed by germacradienol/geosmin synthase (cyc2, K10187).
  (1E,4S,5E,7R)-Germacra-1(10),5-dien-11-ol => Geosmin. Reaction R09487: (1E,4S,5E,7R)-Germacra-1(10),5-dien-11-ol + H2O <=> Geosmin + Acetone [EC 4.1.99.16]. Catalysed by germacradienol/geosmin synthase (cyc2, K10187).
  trans,trans-Farnesyl diphosphate => (-)-Germacrene D. Reaction R07648: trans,trans-Farnesyl diphosphate <=> (-)-Germacrene D + Diphosphate [EC 4.2.3.75]. Catalysed by germacradienol/geosmin synthase (cyc2, K10187); (-)-germacrene D synthase (GERD, K15803).
  trans,trans-Farnesyl diphosphate => (+)-Germacrene A. Reaction R07649: trans,trans-Farnesyl diphosphate <=> (+)-Germacrene A + Diphosphate [EC 4.2.3.23]. Catalysed by germacrene-A synthase (GAS, K14179); alpha-muurolene/germacrene-A/gamma-muurolene/(+)-delta-cadinol synthase (COP3, K21927).
  (+)-Germacrene A => Germacra-1(10),4,11(13)-trien-12-ol. Reaction R09549: (+)-Germacrene A + [Reduced NADPH---hemoprotein reductase] + Oxygen <=> Germacra-1(10),4,11(13)-trien-12-ol + [Oxidized NADPH---hemoprotein reductase] + H2O [EC 1.14.14.95, 1.14.13.123]. Catalysed by germacrene A oxidase (GAO, K15800).
  Germacra-1(10),4,11(13)-trien-12-ol => Germacrene A acid. Reaction R09548: Germacra-1(10),4,11(13)-trien-12-ol + 2 [Reduced NADPH---hemoprotein reductase] + 2 Oxygen <=> Germacrene A acid + 2 [Oxidized NADPH---hemoprotein reductase] + 3 H2O [EC 1.14.14.95, 1.1.1.314]. Catalysed by germacrene A oxidase (GAO, K15800).
  Germacrene A acid => Costunolide. Reaction R09575: Germacrene A acid + [Reduced NADPH---hemoprotein reductase] + Oxygen <=> Costunolide + [Oxidized NADPH---hemoprotein reductase] + 2 H2O [EC 1.14.14.150, 1.14.13.120]. Catalysed by costunolide synthase (CYP71BL2, K20561).
  trans,trans-Farnesyl diphosphate => (+)-epi-Isozizaene. Reaction R07830: trans,trans-Farnesyl diphosphate <=> (+)-epi-Isozizaene + Diphosphate [EC 4.2.3.37]. Catalysed by epi-isozizaene synthase (eizS, K10156).
  (+)-epi-Isozizaene => (5S)-Albaflavenol. Reaction R08851: (+)-epi-Isozizaene + 2 Reduced [2Fe-2S] ferredoxin + 2 H+ + Oxygen <=> (5S)-Albaflavenol + 2 Oxidized [2Fe-2S] ferredoxin + H2O [EC 1.14.15.39, 1.14.13.106]. Catalysed by epi-isozizaene 5-monooxygenase / beta-farnesene synthase (CYP170A, K12645).
  (5S)-Albaflavenol => Albaflavenone. Reaction R08852: (5S)-Albaflavenol + 2 Reduced [2Fe-2S] ferredoxin + 2 H+ + Oxygen <=> Albaflavenone + 2 Oxidized [2Fe-2S] ferredoxin + 2 H2O [EC 1.14.15.39, 1.14.13.106]. Catalysed by epi-isozizaene 5-monooxygenase / beta-farnesene synthase (CYP170A, K12645).
  (5S)-Albaflavenol => Albaflavenone. Reaction R08854: (5R)-Albaflavenol + 2 Reduced [2Fe-2S] ferredoxin + 2 H+ + Oxygen <=> Albaflavenone + 2 Oxidized [2Fe-2S] ferredoxin + 2 H2O [EC 1.14.15.39, 1.14.13.106]. Catalysed by epi-isozizaene 5-monooxygenase / beta-farnesene synthase (CYP170A, K12645).
  (+)-epi-Isozizaene => (5S)-Albaflavenol. Reaction R08853: (+)-epi-Isozizaene + 2 Reduced [2Fe-2S] ferredoxin + 2 H+ + Oxygen <=> (5R)-Albaflavenol + 2 Oxidized [2Fe-2S] ferredoxin + H2O [EC 1.14.15.39, 1.14.13.106]. Catalysed by epi-isozizaene 5-monooxygenase / beta-farnesene synthase (CYP170A, K12645).
  trans,trans-Farnesyl diphosphate => (E)-alpha-Bisabolene. Reaction R08370: trans,trans-Farnesyl diphosphate <=> (E)-alpha-Bisabolene + Diphosphate [EC 4.2.3.38]. Catalysed by alpha-bisabolene synthase (K14177).
  trans,trans-Farnesyl diphosphate => Humulene. Reaction R08373: trans,trans-Farnesyl diphosphate <=> Humulene + Diphosphate [EC 4.2.3.104]. Catalysed by alpha-humulene/beta-caryophyllene synthase (TPS21, K14184). Genes: Arabidopsis TPS21.
  trans,trans-Farnesyl diphosphate => Nerolidol. Reaction R08374: trans,trans-Farnesyl diphosphate + H2O <=> Nerolidol + Diphosphate [EC 4.2.3.48]. Catalysed by (3S,6E)-nerolidol synthase (NES1, K14175).
  trans,trans-Farnesyl diphosphate => gamma-Humulene. Reaction R08540: trans,trans-Farnesyl diphosphate <=> gamma-Humulene + Diphosphate [EC 4.2.3.56]. Catalysed by gamma-humulene synthase (AG5, K14186).
  trans,trans-Farnesyl diphosphate => beta-Caryophyllene. Reaction R08541: trans,trans-Farnesyl diphosphate <=> beta-Caryophyllene + Diphosphate [EC 4.2.3.57]. Catalysed by alpha-humulene/beta-caryophyllene synthase (TPS21, K14184); beta-caryophyllene synthase (QHS1, K15808). Genes: Arabidopsis TPS21.
  trans,trans-Farnesyl diphosphate => Longifolene. Reaction R08542: trans,trans-Farnesyl diphosphate <=> Longifolene + Diphosphate [EC 4.2.3.58]. Catalysed by longifolene/alpha-longipinene synthase (TPS-LON, K14185).
  trans,trans-Farnesyl diphosphate => Germacrene B. Reaction R08545: trans,trans-Farnesyl diphosphate <=> Germacrene B + Diphosphate [EC 4.2.3.71]. Catalysed by (E,E)-germacrene B synthase (SSTLH1, K15801).
  trans,trans-Farnesyl diphosphate => beta-Selinene. Reaction R08546: trans,trans-Farnesyl diphosphate <=> beta-Selinene + Diphosphate [EC 4.2.3.66]. Enzyme: beta-selinene cyclase.
  trans,trans-Farnesyl diphosphate => (+)-Valencene. Reaction R08691: trans,trans-Farnesyl diphosphate <=> (+)-Valencene + Diphosphate [EC 4.2.3.73]. Catalysed by valencene/7-epi-alpha-selinene synthase (TPS1, K14181).
  trans,trans-Farnesyl diphosphate => beta-Farnesene. Reaction R08695: trans,trans-Farnesyl diphosphate <=> beta-Farnesene + Diphosphate [EC 4.2.3.47]. Catalysed by epi-isozizaene 5-monooxygenase / beta-farnesene synthase (CYP170A, K12645); beta-farnesene/exo-alpha-bergamotene synthase (TPS10, K14174); acyclic sesquiterpene synthase (K15793); beta-farnesene synthase (CJFS, K22064).
  trans,trans-Farnesyl diphosphate => alpha-Farnesene. Reaction R08696: trans,trans-Farnesyl diphosphate <=> alpha-Farnesene + Diphosphate [EC 4.2.3.46]. Catalysed by alpha-farnesene synthase (AFS1, K14173).
  trans,trans-Farnesyl diphosphate => (2E,6E)-Farnesol. Reaction R08697: trans,trans-Farnesyl diphosphate + H2O <=> (2E,6E)-Farnesol + Diphosphate [EC 3.1.7.6]. Catalysed by acyclic sesquiterpene synthase (K15793).
  Reaction R03265: (2E,6E)-Farnesol <=> (2Z,6E)-Farnesol [EC 5.2.1.9]. Enzyme: farnesol 2-isomerase.
  (2E,6E)-Farnesol => 2-trans,6-trans-Farnesal. Reaction R10412: (2E,6E)-Farnesol + NAD+ <=> 2-trans,6-trans-Farnesal + NADH + H+ [EC 1.1.1.354]. Catalysed by NAD+-dependent farnesol dehydrogenase (FLDH, K15891). Genes: Arabidopsis FLDH.
  trans,trans-Farnesyl diphosphate => 8-epi-Cedrol. Reaction R09140: trans,trans-Farnesyl diphosphate + H2O <=> 8-epi-Cedrol + Diphosphate [EC 4.2.3.39]. Catalysed by epi-cedrol synthase (ECS1, K14176).
  trans,trans-Farnesyl diphosphate => 5-Epiaristolochene. Reaction R09574: trans,trans-Farnesyl diphosphate <=> 5-Epiaristolochene + Diphosphate [EC 4.2.3.61]. Catalysed by 5-epiaristolochene/(+)-2-epi-prezizaene/(-)-alpha-cedrene synthase (EAS, K15804).
  5-Epiaristolochene => Capsidiol. Reaction R09573: 5-Epiaristolochene + 2 [Reduced NADPH---hemoprotein reductase] + 2 Oxygen <=> Capsidiol + 2 [Oxidized NADPH---hemoprotein reductase] + 2 H2O [EC 1.14.14.149, 1.14.13.119]. Catalysed by 5-epiaristolochene 1,3-dihydroxylase (EAH, CYP71D20, K15805).
  trans,trans-Farnesyl diphosphate => (+)-alpha-Santalene. Reaction R09608: 2-cis,6-cis-Farnesyl diphosphate <=> (+)-alpha-Santalene + Diphosphate [EC 4.2.3.50]. Catalysed by santalene and bergamotene synthase (SBS, K15798).
  trans,trans-Farnesyl diphosphate => (+)-alpha-Barbatene. Reaction R09614: trans,trans-Farnesyl diphosphate <=> (+)-alpha-Barbatene + Diphosphate [EC 4.2.3.69]. Catalysed by (+)-alpha-barbatene/beta-chamigrene/thujopsene synthase (BS, TPS11, K15799). Genes: Arabidopsis AT5G44630.
  trans,trans-Farnesyl diphosphate => (+)-delta-Selinene. Reaction R09616: trans,trans-Farnesyl diphosphate <=> (+)-delta-Selinene + Diphosphate [EC 4.2.3.76]. Catalysed by (+)-delta-selinene synthase (AG4, K15806).
  trans,trans-Farnesyl diphosphate => (3R,6E)-Nerolidol. Reaction R09618: trans,trans-Farnesyl diphosphate + H2O <=> (3R,6E)-Nerolidol + Diphosphate [EC 4.2.3.49]. Catalysed by acyclic sesquiterpene synthase (K15793).
  trans,trans-Farnesyl diphosphate => (E)-gamma-Bisabolene. Reaction R09619: trans,trans-Farnesyl diphosphate <=> (E)-gamma-Bisabolene + Diphosphate [EC 4.2.3.59]. Catalysed by (E)-gamma-bisabolene synthase (TPS3, K15796).
  trans,trans-Farnesyl diphosphate => gamma-Bisabolene. Reaction R09620: trans,trans-Farnesyl diphosphate <=> gamma-Bisabolene + Diphosphate [EC 4.2.3.40]. Catalysed by (Z)-gamma-bisabolene synthase (TPS12_13, K15795). Genes: Arabidopsis TPS12, TPS13.
  trans,trans-Farnesyl diphosphate => (S)-beta-Bisabolene. Reaction R09623: trans,trans-Farnesyl diphosphate <=> (S)-beta-Bisabolene + Diphosphate [EC 4.2.3.55]. Catalysed by (S)-beta-bisabolene synthase (K15794).
  Reaction R09625: (S)-beta-Bisabolene <=> (S)-beta-Macrocarpene [EC 5.5.1.17]. Catalysed by (S)-beta-macrocarpene synthase (TPS6_11, K15797).
  trans,trans-Farnesyl diphosphate => Germacrene C. Reaction R09624: trans,trans-Farnesyl diphosphate <=> Germacrene C + Diphosphate [EC 4.2.3.60]. Catalysed by germacrene C synthase (SSTLE1, K15802).
  trans,trans-Farnesyl diphosphate => cis-Muurola-3,5-diene. Reaction R09626: trans,trans-Farnesyl diphosphate <=> cis-Muurola-3,5-diene + Diphosphate [EC 4.2.3.67]. Catalysed by cis-muuroladiene synthase (MXPSS1, K15809).
  trans,trans-Farnesyl diphosphate => Patchoulol. Reaction R09629: trans,trans-Farnesyl diphosphate + H2O <=> Patchoulol + Diphosphate [EC 4.2.3.70]. Catalysed by patchoulol/alpha-guaiene/delta-guaiene synthase (TPS177, K15807).
  trans,trans-Farnesyl diphosphate => 7-epi-alpha-Selinene. Reaction R09886: trans,trans-Farnesyl diphosphate <=> 7-epi-alpha-Selinene + Diphosphate [EC 4.2.3.86]. Catalysed by valencene/7-epi-alpha-selinene synthase (TPS1, K14181).
  trans,trans-Farnesyl diphosphate => (+)-beta-Caryophyllene. Reaction R09889: trans,trans-Farnesyl diphosphate <=> (+)-beta-Caryophyllene + Diphosphate [EC 4.2.3.89]. Catalysed by (+)-beta-caryophyllene/(+)-caryolan-1-ol synthase (gcoA, K18111).
  (+)-beta-Caryophyllene => (+)-Caryolan-1-ol. Reaction R09835: (+)-beta-Caryophyllene + H2O <=> (+)-Caryolan-1-ol [EC 4.2.1.138]. Catalysed by (+)-beta-caryophyllene/(+)-caryolan-1-ol synthase (gcoA, K18111).
  trans,trans-Farnesyl diphosphate => 5-epi-alpha-Selinene. Reaction R09890: trans,trans-Farnesyl diphosphate <=> 5-epi-alpha-Selinene + Diphosphate [EC 4.2.3.90]. Catalysed by 5-epi-alpha-selinene synthase (np1, K18109).
  trans,trans-Farnesyl diphosphate => Avermitilol. Reaction R09896: trans,trans-Farnesyl diphosphate + H2O <=> Avermitilol + Diphosphate [EC 4.2.3.96]. Catalysed by avermitilol synthase (tpc1, K18110).
  trans,trans-Farnesyl diphosphate => (E)-2-epi-beta-Caryophyllene. Reaction R10273: trans,trans-Farnesyl diphosphate <=> (E)-2-epi-beta-Caryophyllene + Diphosphate [EC 4.2.3.137]. Catalysed by (E)-2-epi-beta-caryophyllene synthase (MTPSL26, K18112).
  trans,trans-Farnesyl diphosphate => (+)-epi-alpha-Bisabolol. Reaction R10274: trans,trans-Farnesyl diphosphate + H2O <=> (+)-epi-alpha-Bisabolol + Diphosphate [EC 4.2.3.138]. Catalysed by (+)-epi-alpha-bisabolol synthase (TPS8, K21984).
  trans,trans-Farnesyl diphosphate => (+)-beta-Chamigrene. Reaction R10598: trans,trans-Farnesyl diphosphate <=> (+)-beta-Chamigrene + Diphosphate [EC 4.2.3.78]. Catalysed by (+)-alpha-barbatene/beta-chamigrene/thujopsene synthase (BS, TPS11, K15799). Genes: Arabidopsis AT5G44630.
  trans,trans-Farnesyl diphosphate => (+)-Thujopsene. Reaction R10599: trans,trans-Farnesyl diphosphate <=> (+)-Thujopsene + Diphosphate [EC 4.2.3.79]. Catalysed by (+)-alpha-barbatene/beta-chamigrene/thujopsene synthase (BS, TPS11, K15799). Genes: Arabidopsis AT5G44630.

Other compounds on the map
  (5R)-Albaflavenol (C17955)

Related pathways
  Steroid biosynthesis (map00100)
  Terpenoid backbone biosynthesis (map00900)

Cross-references
  GO: 0016106 0016104

References
  Crock J et al. Isolation and bacterial expression of a sesquiterpene synthase cDNA clone from peppermint (Mentha x piperita, L.) that produces the aphid alarm pheromone (E)-beta-farnesene. Proc Natl Acad Sci U S A 94:12833-8 (1997) PMID:9371761
  Nagegowda DA et al. Two nearly identical terpene synthases catalyze the formation of nerolidol and linalool in snapdragon flowers. Plant J 55:224-39 (2008) doi:10.1111/j.1365-313X.2008.03496.x
  Bertea CM et al. Isoprenoid biosynthesis in Artemisia annua: cloning and heterologous expression of a germacrene A synthase from a glandular trichome cDNA library. Arch Biochem Biophys 448:3-12 (2006) doi:10.1016/j.abb.2006.02.026
  de Kraker JW et al. Biosynthesis of costunolide, dihydrocostunolide, and leucodin. Demonstration of cytochrome p450-catalyzed formation of the lactone ring present in sesquiterpene lactones of chicory. Plant Physiol 129:257-68 (2002) doi:10.1104/pp.010957
  Jaroszewski JW et al. On the botanical distribution of chiral forms of gossypol. Planta Med 58:454-8 (1992) doi:10.1055/s-2006-961512
  Steele CL et al. Sesquiterpene synthases from grand fir (Abies grandis). Comparison of constitutive and wound-induced activities, and cDNA isolation, characterization, and bacterial expression of delta-selinene synthase and gamma-humulene synthase. J Biol Chem 273:2078-89 (1998) PMID:9442047
  Fraga BM. Natural sesquiterpenoids. Nat Prod Rep 25:1180-209 (2008) doi:10.1039/b806216c
  Field B et al. Formation of plant metabolic gene clusters within dynamic chromosomal regions. Proc Natl Acad Sci U S A 108:16116-21 (2011) doi:10.1073/pnas.1109273108
  Field B and Osbourn AE. Metabolic diversification--independent assembly of operon-like gene clusters in different plants. Science 320:543-7 (2008) doi:10.1126/science.1154990
  Qi X et al. A gene cluster for secondary metabolism in oat: implications for the evolution of metabolic diversity in plants. Proc Natl Acad Sci U S A 101:8233-8 (2004) doi:10.1073/pnas.0401301101
  PubMed ids linked to this entry: 12011356, 15148404, 16579958, 17226502, 18356490, 18363779, 19030608, 21876149, 9371761, 9442047
